# Cilostazol (JP19/USP/INN)
KEGG drug D01896
Also called: Pletal (TN)

Properties:
Formula: C20H27N5O2
Exact mass: 369.2165
Mol weight: 369.46

Efficacy:
Vasodilator, Platelet aggregation inhibitor, Phosphodiesterase inhibitor

Targets:
PDE3
TBXA2R

Pathways of the targets:
Purine metabolism (hsa00230)
cGMP-PKG signaling pathway (hsa04022)
cAMP signaling pathway (hsa04024)
Platelet activation (hsa04611)
Insulin signaling pathway (hsa04910)
Glucagon signaling pathway (hsa04922)

Metabolism:
Enzyme: CYP3A4; CYP2D6, CYP2C19

Class:
Cardiovascular agent
DG01507  Phosphodiesterase III inhibitor
Blood modifier agent
DG01950  Antithrombotic agent
DG01712  Antiplatelet agent
Metabolizing enzyme substrate
DG01639  CYP2C19 substrate
DG01644  CYP2D6 substrate
DG01633  CYP3A/CYP3A4 substrate
DG02913  CYP3A4 substrate

Classification:
Anatomical Therapeutic Chemical (ATC) classification > B BLOOD AND BLOOD FORMING ORGANS > B01 ANTITHROMBOTIC AGENTS > B01A ANTITHROMBOTIC AGENTS > B01AC Platelet aggregation inhibitors excl. heparin > B01AC23 Cilostazol
USP drug classification > Blood Products and Modifiers > Platelet Modifying Agents > Platelet Modifying Agents, Other > Cilostazol
Therapeutic category of drugs in Japan > 3  Agents affecting metabolism > 33  Blood and body fluid agents > 339  Miscellaneous > 3399  Others
Drug groups > Cardiovascular agent > DG01507  Phosphodiesterase III inhibitor
Drug groups > Blood modifier agent > DG01950  Antithrombotic agent > DG01712  Antiplatelet agent
Drug groups > Metabolizing enzyme substrate > DG01639  CYP2C19 substrate
Drug groups > Metabolizing enzyme substrate > DG01644  CYP2D6 substrate
Drug groups > Metabolizing enzyme substrate > DG01633  CYP3A/CYP3A4 substrate > DG02913  CYP3A4 substrate
Target-based classification of drugs > G Protein-coupled receptors > Rhodopsin family > Thromboxane > TBXA2R
Target-based classification of drugs > Enzymes > Hydrolases (EC3) > Phosphodiesterases > PDE3
Drugs listed in the Japanese Pharmacopoeia > Chemicals
New drug approvals in the USA [br08319.html] > New molecular entities and new therapeutic biological products
New drug approvals in the USA, Europe and Japan [br08328.html] > Approval dates by FDA, EMA and PMDA
Drug metabolizing enzymes and transporters [br08309.html] > Drug metabolizing enzymes

Comment:
Therapeutic category: 3399
ATC code: B01AC23
Product: D01896<JP/US>

Cross-references:
CAS: 73963-72-1
PubChem: 7848958
ChEBI: 31401
LigandBox: D01896
J-GLOBAL: J23.223H
